Isopentenyl diphosphate biosynthesis via DXP pathway in Dinoroseobacter shibae (strain DSM 16493 / NCIMB 14021 / DFL 12)

Class: Isoprenoid biosynthesis

Sub-pathway: isopentenyl diphosphate from 1-deoxy-D-xylulose 5-phosphate
Step 2 of 6: Bifunctional enzyme IspD/IspF, gene ispDF (Dshi_1577), UniProt A8LKV5, EC 2.7.7.60, 4.6.1.12
  2-C-methyl-D-erythritol 4-phosphate + CTP + H(+) = 4-CDP-2-C-methyl-D-erythritol + diphosphate [RHEA:13429]
  4-CDP-2-C-methyl-D-erythritol 2-phosphate = 2-C-methyl-D-erythritol 2,4-cyclic diphosphate + CMP [RHEA:23864]
  Cofactors: a divalent metal cation
  Evidence for the pathway: by sequence model
Step 3 of 6: 4-diphosphocytidyl-2-C-methyl-D-erythritol kinase, gene ispE (Dshi_3073), UniProt A8LL57, EC 2.7.1.148
  4-CDP-2-C-methyl-D-erythritol + ATP = 4-CDP-2-C-methyl-D-erythritol 2-phosphate + ADP + H(+) [RHEA:18437]
  Evidence for the pathway: by sequence model
Step 4 of 6: Bifunctional enzyme IspD/IspF, gene ispDF (Dshi_1577), UniProt A8LKV5, EC 2.7.7.60, 4.6.1.12
  2-C-methyl-D-erythritol 4-phosphate + CTP + H(+) = 4-CDP-2-C-methyl-D-erythritol + diphosphate [RHEA:13429]
  4-CDP-2-C-methyl-D-erythritol 2-phosphate = 2-C-methyl-D-erythritol 2,4-cyclic diphosphate + CMP [RHEA:23864]
  Cofactors: a divalent metal cation
  Function: Bifunctional enzyme that catalyzes the formation of 4-diphosphocytidyl-2-C-methyl-D-erythritol from CTP and 2-C-methyl-D-erythritol 4-phosphate (MEP) (IspD), and catalyzes the conversion of 4-diphosphocytidyl-2-C-methyl-D-erythritol 2-phosphate (CDP-ME2P) to 2-C-methyl-D-erythritol 2,4-cyclodiphosphate (ME-CPP) with a corresponding release of cytidine 5-monophosphate (CMP) (IspF).
  Evidence for the pathway: by sequence model
Step 5 of 6: 4-hydroxy-3-methylbut-2-en-1-yl diphosphate synthase (flavodoxin), gene ispG (Dshi_1184), UniProt A8LI72, EC 1.17.7.3
  (2E)-4-hydroxy-3-methylbut-2-enyl diphosphate + oxidized [flavodoxin] + H2O + 2 H(+) = 2-C-methyl-D-erythritol 2,4-cyclic diphosphate + reduced [flavodoxin] [RHEA:43604]
  Cofactors: [4Fe-4S] cluster
  Evidence for the pathway: by sequence model
Step 6 of 6: 4-hydroxy-3-methylbut-2-enyl diphosphate reductase, gene ispH (Dshi_0188), UniProt A8LLC7, EC 1.17.7.4
  isopentenyl diphosphate + 2 oxidized [2Fe-2S]-[ferredoxin] + H2O = (2E)-4-hydroxy-3-methylbut-2-enyl diphosphate + 2 reduced [2Fe-2S]-[ferredoxin] + 2 H(+) [RHEA:24488]
  dimethylallyl diphosphate + 2 oxidized [2Fe-2S]-[ferredoxin] + H2O = (2E)-4-hydroxy-3-methylbut-2-enyl diphosphate + 2 reduced [2Fe-2S]-[ferredoxin] + 2 H(+) [RHEA:24825]
  Cofactors: [4Fe-4S] cluster
  Evidence for the pathway: by sequence model
